MNXR161375: Phospholipid: diacylglycerol acyltransferase (16:1(9Z)/16:1(9Z)/16:1(9Z))

Reaction: 1-18:0-2-lysophosphatidylcholine (MNXM1091651) + Triacylglycerol (16:1(9Z)/16:1(9Z)/16:1(9Z)) (MNXM1094195) = Phosphatidylcholine(18:0/16:1(9Z)) (MNXM1093750) + 1,2-Diacyl-sn-glycerol (dihexadec-9-enoyl, n-C16:1) (MNXM3774)
Not balanced or not checked.
Compounds:
- 1-18:0-2-lysophosphatidylcholine (MNXM1091651; biggM:1agpc180)
- Triacylglycerol (16:1(9Z)/16:1(9Z)/16:1(9Z)) (MNXM1094195; biggM:tag1619Z1619Z1619Z)
- Phosphatidylcholine(18:0/16:1(9Z)) (MNXM1093750; biggM:pc1801619Z)
- 1,2-Diacyl-sn-glycerol (dihexadec-9-enoyl, n-C16:1) (MNXM3774; biggM:12dgr161), C35H64O5, charge 0, SMILES CCCCCCC=CCCCCCCCC(=O)OCC(CO)OC(=O)CCCCCCCC=CCCCCCC

The same reaction in each source database:
- BiGG PLDAGAT_HDE_HDE_HDE_PC_4_c (Phospholipid: diacylglycerol acyltransferase (16:1(9Z)/16:1(9Z)/16:1(9Z))): 1-18:0-2-lysophosphatidylcholine + Triacylglycerol (16:1(9Z)/16:1(9Z)/16:1(9Z)) = 1,2-Diacyl-sn-glycerol (dihexadec-9-enoyl, n-C16:1) + Phosphatidylcholine(18:0/16:1(9Z))
